Candidate Homo sapiens genes, from OCR of the figure and alias matching: EGF, MMP9, MMP2, MMP14, TGFB2, DCC, TNFRSF1A, RAC1, EZR, CDH1, SRC, BCL2L1, BAX, PTGS2, RHOG, RHOA, JUN, CTNNB1, TP53, FOS

Caption: The intuitive web-based analytical tool Ingenuity Pathway Analysis (IPA) was used to generate plausible colorectal cancer metastasis signaling networks.
Paper: Ezrin expression and cell survival regulation in colorectal cancer. Premila D. Leiphrakpam, et al. Cell Signal. ;26(5):868-879. PMC3974425, F5
Pathway figure: Ezrin expression and cell survival regulation in colorectal cancer
